Reaction: H2O + D-Alanine-p-nitroanilide <-> D-Alanine + 4-Nitroaniline (SABIO-RK)

Bacillus sp.: D-stereospecific aminopeptidase (EC 3.4.11.19), dppa (C4TGC2). Source: Bacillus D-stereospecific metallo-amidohydrolase: active-site metal-ion substitution changes substrate specificity (PMID 19340926).
  - H2O + D-Alanine-p-nitroanilide => D-Alanine + 4-Nitroaniline; cofactor Zn2+; rate law Michaelis-Menten; recombinant; pH 9, 37 °C; specific enz. activity 0.01413 ± 0.002133 mol s^-1 g^-1, concentration(unknown compound) 0.0001 mg/ml, Km(D-Alanine-p-nitroanilide) 0.0015 ± 3e-05 M, kcat 547 ± 12 s^-1, concentration(D-Alanine-p-nitroanilide) 0.0002 to 0.01 M, kcat/Km(D-Alanine-p-nitroanilide) 3.65e+05 M^-1 s^-1
  - D-Alanine-p-nitroanilide + H2O => 4-Nitroaniline + D-Alanine; cofactor Co2+; rate law Michaelis-Menten; recombinant; pH 9, 37 °C; kcat 503 ± 8 s^-1, concentration(D-Alanine-p-nitroanilide) 0.0002 to 0.01 M, kcat/Km(D-Alanine-p-nitroanilide) 3.57e+05 M^-1 s^-1, concentration(Co2+) 0.001 M, specific enz. activity 0.0144 ± 0.00205 mol s^-1 g^-1, concentration(unknown compound) 0.0001 mg/ml, Km(D-Alanine-p-nitroanilide) 0.0014 ± 5e-05 M
Ochrobactrum anthropi: D-stereospecific aminopeptidase (EC 3.4.11.19), dap (Q9ZBA9). Source: Specificity inversion of Ochrobactrum anthropi D-aminopeptidase to a D,D-carboxypeptidase with new penicillin binding activity by directed mutagenesis (PMID 16131658).
  - D-Alanine-p-nitroanilide + H2O => 4-Nitroaniline + D-Alanine; rate law Michaelis-Menten; recombinant; pH 8, 30 °C; kcat/Km(D-Alanine-p-nitroanilide) 1.26e+06 M^-1 s^-1, Km(D-Alanine-p-nitroanilide) 0.00046 M, kcat 580 s^-1
  - D-Alanine-p-nitroanilide + H2O => D-Alanine + 4-Nitroaniline; rate law Michaelis-Menten; recombinant; pH 8, 30 °C; kcat 210 s^-1, Km(D-Alanine-p-nitroanilide) 0.0051 M, kcat/Km(D-Alanine-p-nitroanilide) 4.2e+04 M^-1 s^-1
  - H2O + D-Alanine-p-nitroanilide => D-Alanine + 4-Nitroaniline
Ochrobactrum anthropi: D-stereospecific aminopeptidase (EC 3.4.11.19), dap (Q9ZBA9). Source: Properties of a novel D-stereospecific aminopeptidase from Ochrobactrum anthropi (PMID 2760064).
  - D-Alanine-p-nitroanilide + H2O => 4-Nitroaniline + D-Alanine; pH 8, 30 °C; concentration(D-Alanine-p-nitroanilide) 0 to 0.1 M, Vmax 0.0116 katal g^-1, Km(D-Alanine-p-nitroanilide) 0.00051 M